EC 3.1.3.104: 5-amino-6-(5-phospho-D-ribitylamino)uracil phosphatase (BRENDA)
KEGG pathways: Biosynthesis of secondary metabolites; Riboflavin metabolism; Starch and sucrose metabolism
MetaCyc pathways: flavin biosynthesis I (bacteria and plants); flavin biosynthesis II (archaea); flavin biosynthesis III (fungi); gluconeogenesis III; toxoflavin biosynthesis
BRENDA pathways: flavin biosynthesis

Protein in Arabidopsis thaliana: FHY1 (Q84VZ1), PYRP2 (Q9LDD5) [Sa 2016]
Substrates and products in Arabidopsis thaliana: 5-amino-6-(5-phospho-D-ribitylamino)uracil + H2O -> 5-amino-6-(D-ribitylamino)uracil + phosphate [Sa 2016]; FMN + H2O -> riboflavin + phosphate [Sa 2016]
KM in Arabidopsis thaliana: 0.0142 mM for FMN (pH 8.0, 30°C) [Sa 2016]; 0.127 mM for 5-amino-6-(5-phospho-D-ribitylamino)uracil (pH 8.0, 30°C) [Sa 2016]; 0.128 mM for 5-amino-6-(5-phospho-D-ribitylamino)uracil (pH 8.0, 30°C) [Sa 2016]
kcat in Arabidopsis thaliana: 0.13 s-1 for 5-amino-6-(5-phospho-D-ribitylamino)uracil (pH 8.0, 30°C) [Sa 2016]; 0.59 s-1 for FMN (pH 8.0, 30°C) [Sa 2016]; 2.8 s-1 for 5-amino-6-(5-phospho-D-ribitylamino)uracil (pH 8.0, 30°C) [Sa 2016]
kcat/KM in Arabidopsis thaliana: 1.1 mM-1 s-1 for 5-amino-6-(5-phospho-D-ribitylamino)uracil (pH 8.0, 30°C) [Sa 2016]; 22.1 mM-1 s-1 for 5-amino-6-(5-phospho-D-ribitylamino)uracil (pH 8.0, 30°C) [Sa 2016]; 41.5 mM-1 s-1 for FMN (pH 8.0, 30°C) [Sa 2016]
Localisation in Arabidopsis thaliana: plastid [Sa 2016]
Subunits in Arabidopsis thaliana: dimer (2 * 25000, calculated) [Sa 2016]; dimer (2 * 36000, calculated) [Sa 2016]
Molecular weight in Arabidopsis thaliana: 25000 Da [Sa 2016]; 36000 Da [Sa 2016]; 46300 Da (gel filtration) [Sa 2016]; 72100 Da (gel filtration) [Sa 2016]
pH optimum in Arabidopsis thaliana: 6.5-7 [Sa 2016]
Temperature optimum in Arabidopsis thaliana: 40 °C [Sa 2016]
Cloning in Arabidopsis thaliana: expression in Escherichia coli [Sa 2016]
Names used in Arabidopsis thaliana: At1g79790 [Sa 2016]; At4g11570 [Sa 2016]; AtcpFHy1 [Sa 2016]; AtPyrP1 [Sa 2016]; AtPyrP12 [Sa 2016]

Protein in Bacillus subtilis: ycsE (P42962), yitU (P70947), ywtE (P96741) [Sarge 2015]
Substrates and products in Bacillus subtilis: 5-amino-6-(5-phospho-D-ribitylamino)uracil + H2O -> 5-amino-6-(D-ribitylamino)uracil + phosphate [Sarge 2015]; 6-phospho-D-gluconate + H2O -> D-gluconate + phosphate [Sarge 2015]; D-glucose 6-phosphate + H2O -> D-glucose + phosphate [Sarge 2015]; D-ribose 5-phosphate + H2O -> D-ribose + phosphate [Sarge 2015]; FMN + H2O -> riboflavin + phosphate [Sarge 2015]
Metals and ions in Bacillus subtilis: Fe2+ (about 50% of the activity with Mg2+) [Sarge 2015]; Mg2+ (Mg2+ affords maximum catalytic activity over 1-5 mM, half-maximal velocity at 0.2 mM) [Sarge 2015]; presence of a divalent cation is absolutely required [Sarge 2015]
KM in Bacillus subtilis: 0.054 mM for 5-amino-6-(5-phospho-D-ribitylamino)uracil (pH not specified in the publication, temperature not specified in the publication) [Sarge 2015]; 0.135 mM for FMN (pH not specified in the publication, temperature not specified in the publication) [Sarge 2015]
Specific activity in Bacillus subtilis: 0.0041 µmol/min/mg (substrate D-glucose 6-phosphate, pH not specified in the publication, temperature not specified in the publication) [Sarge 2015]; 0.0061 µmol/min/mg (substrate ribose 5-phosphate, pH not specified in the publication, temperature not specified in the publication) [Sarge 2015]; 0.0063 µmol/min/mg (substrate 6-phospho-D-gluconate, pH not specified in the publication, temperature not specified in the publication) [Sarge 2015]; 0.69 µmol/min/mg (pH not specified in the publication, temperature not specified in the publication) [Sarge 2015]; 1.7 µmol/min/mg (pH not specified in the publication, temperature not specified in the publication) [Sarge 2015]
Function in Bacillus subtilis: physiological function (a ycsE deletion mutant of Bacillus subtilis is not riboflavin dependent. Proteins YwtE and YitU additionally catalyse the hydrolysis of 5-amino-6-(5-phospho-D-ribitylamino)uracil at appreciable rates) [Sarge 2015]
Localisation in Bacillus subtilis: soluble [Sarge 2015]
Subunits in Bacillus subtilis: x * 30000, SDS-PAGE, recombinant protein with His-tag [Sarge 2015]
Molecular weight in Bacillus subtilis: 30000 Da [Sarge 2015]
Cloning in Bacillus subtilis: expression in Escherichia coli [Sarge 2015]
Names used in Bacillus subtilis: YcsE [Sarge 2015]; YitU [Sarge 2015]; YwtE [Sarge 2015]

Protein in Bacteroides thetaiotaomicron: BT_0970 (Q8A947) [London 2015]
Natural substrates and products in Bacteroides thetaiotaomicron: 5-amino-6-(5-phospho-D-ribitylamino)uracil + H2O -> 5-amino-6-(D-ribitylamino)uracil + phosphate [London 2015]
Substrates and products in Bacteroides thetaiotaomicron: D-ribitol 1-phosphate + H2O -> D-ribitol + phosphate [London 2015]; D-ribitol 5-phosphate + H2O -> D-ribitol + phosphate [London 2015]
KM in Bacteroides thetaiotaomicron: 0.1 mM for 5-amino-6-(5-phospho-D-ribitylamino)uracil (pH 25°C, pH 7.5) [London 2015]; 1.03 mM for D-ribitol 1-phosphate (pH 25°C, pH 7.5) [London 2015]; 1.08 mM for D-ribitol 5-phosphate (pH 25°C, pH 7.5) [London 2015]
kcat in Bacteroides thetaiotaomicron: 0.016 s-1 for 5-amino-6-(5-phospho-D-ribitylamino)uracil (pH 25°C, pH 7.5) [London 2015]; 1.5 s-1 for D-ribitol 5-phosphate (pH 25°C, pH 7.5) [London 2015]; 1.8 s-1 for D-ribitol 1-phosphate (pH 25°C, pH 7.5) [London 2015]
kcat/KM in Bacteroides thetaiotaomicron: 0.16 mM-1 s-1 for 5-amino-6-(5-phospho-D-ribitylamino)uracil (pH 25°C, pH 7.5) [London 2015]; 1.4 mM-1 s-1 for D-ribitol 5-phosphate (pH 25°C, pH 7.5) [London 2015]; 1.7 mM-1 s-1 for D-ribitol 1-phosphate (pH 25°C, pH 7.5) [London 2015]
Function in Bacteroides thetaiotaomicron: physiological function (enzyme is part of the riboflavin biosynthetic pathway of Bacteroides) [London 2015]
Names used in Bacteroides thetaiotaomicron: BT_0970 [London 2015]; D-ribitol-5-phosphate phosphatase [London 2015]; EFI-501083 [London 2015]

Protein in Bacillus subtilis 168: ycsE (P42962), yitU (P70947), ywtE (P96741) [Sarge 2015]
Substrates and products in Bacillus subtilis 168: 5-amino-6-(5-phospho-D-ribitylamino)uracil + H2O -> 5-amino-6-(D-ribitylamino)uracil + phosphate [Sarge 2015]; 6-phospho-D-gluconate + H2O -> D-gluconate + phosphate [Sarge 2015]; D-glucose 6-phosphate + H2O -> D-glucose + phosphate [Sarge 2015]; D-ribose 5-phosphate + H2O -> D-ribose + phosphate [Sarge 2015]; FMN + H2O -> riboflavin + phosphate [Sarge 2015]

Protein in Bacteroides thetaiotaomicron DSM 2079: BT_0970 (Q8A947) [London 2015]
Natural substrates and products in Bacteroides thetaiotaomicron DSM 2079: 5-amino-6-(5-phospho-D-ribitylamino)uracil + H2O -> 5-amino-6-(D-ribitylamino)uracil + phosphate [London 2015]
Substrates and products in Bacteroides thetaiotaomicron DSM 2079: D-ribitol 1-phosphate + H2O -> D-ribitol + phosphate [London 2015]; D-ribitol 5-phosphate + H2O -> D-ribitol + phosphate [London 2015]

References:
[London 2015] London, N.; Farelli, J.; Brown, S.; Liu, C.; Huang, H.; Korczynska, M.; Al-Obaidi, N.; Babbitt, P.; Almo, S.; Allen, K.; Shoichet, B. Covalent docking predicts substrates for haloalkanoate dehalogenase superfamily phosphatases (2015), Biochemistry, 54, 528-537.
[Sarge 2015] Sarge, S.; Haase, I.; Illarionov, B.; Laudert, D.; Hohmann, H.; Bacher, A.; Fischer, M. Catalysis of an essential step in vitamin B2 biosynthesis by a consortium of broad spectrum hydrolases (2015), ChemBioChem, 16, 2466-2469.
[Sa 2016] Sa, N.; Rawat, R.; Thornburg, C.; Walker, K.; Roje, S. Identification and characterization of the missing phosphatase on the riboflavin biosynthesis pathway in Arabidopsis thaliana (2016), Plant J., 88, 705-716.